# Growth factor receptor-bound protein 2 (GRB2, UniProt P62993)

Organism: Homo sapiens

## Reactions it takes part in
Linker for activation of T-cells family member 1 => Growth factor receptor-bound protein 2
Growth factor receptor-bound protein 2 => Son of sevenless homolog 1
Insulin receptor substrate 1 with Phosphorylation + SHC-transforming protein 1 with phosphorylation + Growth factor receptor-bound protein 2 => GRB2-IRS-SHC complex
Growth factor receptor-bound protein 2 => THPO-MPL-GRB2-SOS1 complex
Growth factor receptor-bound protein 2 => GRB2-SHC1-SOS1 complex

## Regulation
SHC-transforming protein 1 activates (+) Growth factor receptor-bound protein 2
Growth factor receptor-bound protein 2 activates (+) Son of sevenless homolog 1
Epidermal growth factor receptor activates (+) Growth factor receptor-bound protein 2
Linker for activation of T-cells family member 1 with Phosphate activates (+) Growth factor receptor-bound protein 2
SHC-transforming protein 1 activates (+) [Growth factor receptor-bound protein 2:SHC-transforming protein 1:Son of sevenless homolog 1]
[Growth factor receptor-bound protein 2:SHC-transforming protein 1:Son of sevenless homolog 1] activates (+) Guanosine diphosphate
B-cell linker protein with Phosphate activates (+) Growth factor receptor-bound protein 2

## Function
Isoform GRB3-3 does not bind to phosphorylated epidermal growth factor receptor (EGFR) but inhibits EGF-induced transactivation of a RAS-responsive element. Isoform GRB3-3 acts as a dominant negative protein over GRB2 and by suppressing proliferative signals, may trigger active programmed cell death